# Didemethylasterriquinone D
KEGG compound C23064
Also called: 3,6-Dihydroxy-2,5-diindol-3'-yl-1,4-benzoquinone

Properties
  Formula: C22H14N2O4
  Exact mass: 370.0954
  Mol weight: 370.36

Reactions
  2 ATP + 2 Indolepyruvate <=> 2 AMP + 2 Diphosphate + Didemethylasterriquinone D (R13526, EC 6.4.1.12)
  ATP + Indolepyruvate + (Indol-3-yl)pyruvoyl-[peptidyl-carrier protein] <=> ATP + Diphosphate + Didemethylasterriquinone D + Peptidyl-carrier protein (R13528, EC 6.4.1.12)

Pathways
  Tryptophan metabolism (map00380)

Cross-references
  CAS: 78860-40-9
  PubChem: 513131715
